Mutations of GCOP Gene Disturb Drosophila melanogaster Innate Immune Response to Pseudomonas aeruginosa
Mutations of γCOP Gene Disturb Drosophila melanogaster Innate Immune Response to Pseudomonas aeruginosa. Mariana Carmen Chifiriuc, et al. Int J Mol Sci. 2022 Jun;23(12):6499. PMC9223523, F3

Biochemical model of Toll pathway activation in D. melanogaster cells as a response to microbial infection. The observed gene expression change corresponding to the experimental conditions and mutants is shown in blue (upregulation) or red (downregulation). With orange-filled or orange-bordered squares, we indicate that the corresponding gene significantly varies its expression in infected and, respectively, uninfected γCOP14a/γCOP14a males. With green-filled or green-bordered triangles we indicate that the marked gene significantly varies its expression in infected and, respectively, uninfected γCOPS057302/TM6B males. Unmarked components of the pathway did not show any statistically significant expression change. Created with BioRender.com (accessed on 24 February 2022).

Candidate Homo sapiens genes, from OCR of the figure and alias matching: MYD88, TUB, TRAF6, DEAF1
